Reaction: NADP+ + Octanoyl-CoA <-> H+ + NADPH + trans-Oct-2-enoyl-CoA (SABIO-RK)
Pathways: Fatty acid elongation; Fatty acid metabolism; Metabolic pathways
KEGG Reaction: R03776
MetaNetX Reaction: MNXR151532
Rhea Reaction: 44955

Homo sapiens: enoyl-[acyl-carrier-protein] reductase (NADPH) (EC 1.3.1.104), MECR (Q9BV79). Source: Structural enzymological studies of 2-enoyl thioester reductase of the human mitochondrial FAS II pathway: new insights into its substrate recognition properties (PMID 18479707).
  - NADPH + H+ + trans-Oct-2-enoyl-CoA => NADP+ + Octanoyl-CoA; rate law Michaelis-Menten; recombinant; pH 7.5, 22 °C; kcat/Km(trans-Oct-2-enoyl-CoA) 2.9e+05 M^-1 s^-1, concentration(unknown compound) 0.00027 mg/ml, concentration(trans-Oct-2-enoyl-CoA) 1.25e-06 to 0.0002 M, concentration(NADPH) 0.000125 M, Km(trans-Oct-2-enoyl-CoA) 1.02e-05 ± 8e-07 M, kcat 3 ± 0.07 s^-1
  - trans-Oct-2-enoyl-CoA + NADPH + H+ => Octanoyl-CoA + NADP+
  - H+ + NADPH + trans-Oct-2-enoyl-CoA => Octanoyl-CoA + NADP+
  - H+ + trans-Oct-2-enoyl-CoA + NADPH => NADP+ + Octanoyl-CoA
  - H+ + trans-Oct-2-enoyl-CoA + NADPH => Octanoyl-CoA + NADP+
  - NADPH + trans-Oct-2-enoyl-CoA + H+ => NADP+ + Octanoyl-CoA
  - NADPH + H+ + trans-Oct-2-enoyl-CoA => NADP+ + Octanoyl-CoA
Rattus norvegicus: trans-2-enoyl-CoA reductase (NADPH) (EC 1.3.1.38). Source: Biochemical properties of short- and long-chain rat liver microsomal trans-2-enoyl coenzyme A reductase (PMID 6416174).
  - NADPH + H+ + trans-Oct-2-enoyl-CoA => Octanoyl-CoA + NADP+; tissue liver; rate law Michaelis-Menten; pH 7.4, 37 °C; concentration(NADPH) 0.0005 M, Km(trans-Oct-2-enoyl-CoA) 2.8e-05 M, Vmax 7e-07 mol s^-1 g^-1, concentration(trans-Oct-2-enoyl-CoA) 5e-06 to 0.0002 M
Rattus norvegicus: trans-2-enoyl-CoA reductase (NADPH) (EC 1.3.1.38). Source: Kinetic evidence for two separate trans-2-enoyl CoA reductases in rat hepatic microsomes: NADPH-specific short chain- and NAD(P)H-dependent long chain-reductase (PMID 6870879).
  - NADPH + trans-Oct-2-enoyl-CoA + H+ => NADP+ + Octanoyl-CoA; tissue liver; inhibited by trans-Hex-2-enoyl-CoA; rate law Competitive inhibition; pH 7.5, 37 °C; concentration(NADPH) 0.0002 M, concentration(trans-Oct-2-enoyl-CoA) 1.5e-05 to 6e-05 M, concentration(trans-Hex-2-enoyl-CoA) 1.5e-05 to 0.00012 M, concentration(unknown compound) 1 mg/ml, Ki(trans-Hex-2-enoyl-CoA) 2.3e-05 M